Modelling the Structure and Dynamics of Biological Pathways
Modelling the Structure and Dynamics of Biological Pathways. Laura O’Hara, et al. PLoS Biol. 2016 Aug;14(8):e1002530. PMC4980033, F2

This figure represents a simplified model of the interferon-β signaling pathway. (A) Shows this pathway represented using the mEPN scheme and parameterised ready to run a simulation, (B) when imported into BioLayout Express3D and visualised using the mEPN 3D notation scheme, (C) as exported from BioLayout as an SBGN-ML file and loaded in the Vanted software, and (D) the same set of interactions represented as a Petri net, illustrating the similarity to mEPN diagrams.

Text mining of the figure suggests these Homo sapiens genes: STAT3, STAT1, STAT5B, STAB2, STAT2, STAT4, STAT5A, STAT6
